CMAS (Homo sapiens): relations recorded in Recon X
Pathway Commons derived these pairs by rule from the database's reactions. Any PMIDs belong to those reactions, and may not test the pair.

CMAS catalyses a step that follows the step catalysed by BCKDHB [PMID 9689047, 11522391, 12192086]; CMPK1 [PMID 9689047, 10462544, 11912132]; CTPS1 [PMID 9689047, 16179339]; CTPS2 [PMID 9689047, 10899599, 16179339]; ECHS1 [PMID 4452359, 6137188, 7567999, 7834997, 8962082, 11750882]; NEU2 [PMID 9689047, 10191093]; NEU4 [PMID 9689047, 10191093]; NME1 [PMID 7050910, 9689047, 9924799]; NME2 [PMID 7050910, 9689047, 9924799]; NME3 [PMID 9689047]; NME6 [PMID 9689047]; OLAH [PMID 7567999, 9159116]; QPRT [PMID 422125, 1577759, 4288894, 4803836, 9689047]; SLC17A5 [PMID 2768261, 9689047, 10581036]; TMEM91 [PMID 9689047, 11522391, 12192086]; TUBA8 [PMID 4452359, 6137188, 7567999, 7834997, 8962082, 11750882].
CMAS catalyses a step that precedes the step catalysed by ACP2 [PMID 1964451, 2249689, 9689047, 10052592]; ACP3 [PMID 1964451, 2249689, 9689047, 10052592]; ACP5 [PMID 1964451, 2249689, 9689047, 10052592]; ACP6 [PMID 1964451, 2249689, 9689047, 10052592]; AFMID [PMID 2249689, 8112313, 9689047, 11211935]; ALPG [PMID 1964451, 2249689, 9689047, 10052592]; ALPI [PMID 1964451, 2249689, 9689047, 10052592]; ALPL [PMID 1964451, 2249689, 9689047, 10052592]; ALPP [PMID 1964451, 2249689, 9689047, 10052592]; ECHS1 [PMID 4452359, 6137188, 7567999, 7834997, 8962082, 11750882]; OLAH [PMID 7567999, 9159116]; SLC35A1 [PMID 9010752, 9644260, 9689047, 12759756]; TUBA8 [PMID 4452359, 6137188, 7567999, 7834997, 8962082, 11750882].
CMAS controls consumption of CTP(4-) [PMID 9689047, 11602804]; Dodecanoyl-ACP (n-C12:0ACP) [PMID 7567999]; N-acetylneuraminate [PMID 9689047, 11602804]; trans-Dodec-2-enoyl-[acp] [PMID 7567999].
CMAS controls production of CMP-N-acetyl-beta-neuraminate(2-) [PMID 9689047, 11602804]; Dodecanoyl-ACP (n-C12:0ACP) [PMID 7567999]; trans-Dodec-2-enoyl-[acp] [PMID 7567999].